Text mining of the figure suggests these Homo sapiens genes: HK2, GAPDH, EGFR, ACLY, FAS, GLS

Caption: Regulation of metabolism in maligant gliomas. EGFR signaling upregulates glycolysis and is mediated by PI3K/Akt signaling through inducing GLUT1 translocation to the cell membrane as well as activation of HK2 and PFK. EGFR signaling also upregulates PKM2 expression via activation of the PKCε/NF-κB signaling pathway. Large amounts of lactate are generated even in abundant oxygen conditions. In addition to oxidative phosphorylation, glucose is converted to fatty acids through generation of citrate in the mitochondria, which is in turn released into to cytoplasm and lysed by ACLY to generate the fatty acid precursor acetyl-CoA. Acetyl-CoA is then used for palmitate synthesis and is regulated by ACC and FAS. SCD1 further catalyzes saturated fatty acids to monounsaturated fatty acids. Together they form phospholipids for membrane formation and promote tumor growth. EGFR/PI3K/Akt signaling also activates SREBP-1, which upregulates ACC, FAS and SCD1, to promote de novo fatty acid synthesis. Furthermore, glutamine enters into the TCA cycle to generate energy and also can be converted to lipids through reductive carboxylation under hypoxic conditions. GLUT, glucose transporter; HK2, hexokinase 2; PFK, phosphofructokinase; GAPDH, glyceraldehyde 3-phosphate dehydrogenase; PGAM, phosphoglycerate mutase; PEP, phosphoenolpyruvic acid; PKM2, pyruvate kinase M2; LDH, lactate dehydrogenase; PDH, pyruvate dehydrogenase; TCA cycle, tricarboxylic acid cycle; ACLY, ATP citrate lyase; ACC, acetyl-CoA carboxylase; FAS, fatty acid synthase; GLS, glutaminase; EGFR, epidermal growth factor receptor; SREBP-1, sterol regulatory element-binding protein 1.
Paper: Tumor Metabolism of Malignant Gliomas. Peng Ru, et al. Cancers (Basel). 2013 Dec;5(4):1469-1484. PMC3875949, Figure 1
Pathway figure: Regulation of metabolism in maligant gliomas
